heme a synthase
Rhea reaction RHEA:63388

Enzyme classification: EC 1.17.99.9, heme a synthase
Equation: Fe(II)-heme o + 2 A + H2O = Fe(II)-heme a + 2 AH2
Left side:
- Fe(II)-heme o [ferroheme o(2−)]: CHEBI:60530; formula C49H56FeN4O5, charge -2; SMILES C=CC1=C(C)C2=[N+]3C1=Cc1c(C)c(CCC(=O)[O-])c4n1[Fe-2]31n3c(c(C)c([C@@H](O)CC/C=C(\C)CC/C=C(\C)CCC=C(C)C)c3=C2)=CC2=[N+]1C(=C4)C(CCC(=O)[O-])=C2C
- H2O [water]: CHEBI:15377; formula H2O, charge 0; SMILES O
- 2 x A [hydrogen acceptor]: CHEBI:13193; formula R, charge 0; SMILES *
Right side:
- Fe(II)-heme a [ferroheme a(2−)]: CHEBI:61715; formula C49H54FeN4O6, charge -2
- 2 x AH2 [hydrogen donor]: CHEBI:17499; formula H2R, charge 0; SMILES [H]*[H]
Reaction SMILES (left to right): C=CC1=C(C)C2=[N+]3/C1=C\C1=C(C)C(CCC(=O)[O-])=C4C=C5C(CCC(=O)[O-])=C(C)C6=[N+]5[Fe-2]3(N41)N1/C(=C\6)C(C)=C([C@@H](O)CC/C=C(\C)CC/C=C(\C)CCC=C(C)C)/C1=C/2.*.*.[H]O[H]>>[H]C(=O)C1=C(CCC(=O)[O-])C2=N3/C1=C\C1=C(C)C([C@@H](O)CC/C=C(\C)CC/C=C(\C)CCC=C(C)C)=C4/C=C5/C(C)=C(C=C)C6=N5[Fe]3(N14)N1C(=C2)C(CCC(=O)[O-])=C(C)/C1=C/6.[H]*[H].[H]*[H]
Status: approved, chemically balanced.
Gene Ontology function: GO:0120547 heme A synthase activity
Cross-references: Reactome R-HSA-2995334.4; MetaCyc RXN-18399
Comment: Multi-step reaction: RHEA:63388 + RHEA:63392 + RHEA:63396

Enzymes curated in Swiss-Prot (167 proteins, 166 organisms):
- Bacillus subtilis (strain 168): ctaA, Heme A synthase (P12946; physiological direction left-to-right; experimental; PMID:15236569, PMID:16321940)
- Acidiphilium cryptum (strain JF-5): ctaA1, Heme A synthase 1 (A5FXV3; physiological direction left-to-right; by sequence model); ctaA2, Heme A synthase 2 (A5FXV4; physiological direction left-to-right; by sequence model)
- Agrobacterium fabrum (strain C58 / ATCC 33970) (Agrobacterium tumefaciens (strain C58)): ctaA, Heme A synthase (Q7CZN9; physiological direction left-to-right; by sequence model)
- Alkalihalophilus pseudofirmus (strain ATCC BAA-2126 / JCM 17055 / OF4) (Bacillus pseudofirmus): ctaA, Heme A synthase (Q04443; physiological direction left-to-right; by sequence model)
- Anaplasma marginale (strain Florida): ctaA, Heme A synthase (B9KHM9; physiological direction left-to-right; by sequence model)
- Anaplasma marginale (strain St. Maries): ctaA, Heme A synthase (Q5PBP7; physiological direction left-to-right; by sequence model)
- Anaplasma phagocytophilum (strain HZ): ctaA, Heme A synthase (Q2GLK1; physiological direction left-to-right; by sequence model)
- Arabidopsis thaliana (Mouse-ear cress): COX15, Heme A synthase COX15 (Q9FKT8; physiological direction left-to-right; by similarity)
- Azorhizobium caulinodans (strain ATCC 43989 / DSM 5975 / JCM 20966 / LMG 6465 / NBRC 14845 / NCIMB 13405 / ORS 571): ctaA, Heme A synthase (A8I7Y5; physiological direction left-to-right; by sequence model)
- Bacillus anthracis: ctaA, Heme A synthase (Q81MT7; physiological direction left-to-right; by sequence model)
- Bacillus anthracis (strain A0248): ctaA, Heme A synthase (C3P6V3; physiological direction left-to-right; by sequence model)
- Bacillus anthracis (strain CDC 684 / NRRL 3495): ctaA, Heme A synthase (C3LI12; physiological direction left-to-right; by sequence model)
- Bacillus cereus (strain 03BB102): ctaA, Heme A synthase (C1EPW0; physiological direction left-to-right; by sequence model)
- Bacillus cereus (strain AH187): ctaA, Heme A synthase (B7HMD0; physiological direction left-to-right; by sequence model)
- Bacillus cereus (strain AH820): ctaA, Heme A synthase (B7JK34; physiological direction left-to-right; by sequence model)
- Bacillus cereus (strain ATCC 10987 / NRS 248): ctaA, Heme A synthase (Q732C1; physiological direction left-to-right; by sequence model)
- Bacillus cereus (strain ATCC 14579 / DSM 31 / CCUG 7414 / JCM 2152 / NBRC 15305 / NCIMB 9373 / NCTC 2599 / NRRL B-3711): ctaA, Heme A synthase (Q819N0; physiological direction left-to-right; by sequence model)
- Bacillus cereus (strain B4264): ctaA, Heme A synthase (B7H6T3; physiological direction left-to-right; by sequence model)
- Bacillus cereus (strain G9842): ctaA, Heme A synthase (B7IVI3; physiological direction left-to-right; by sequence model)
- Bacillus cereus (strain Q1): ctaA, Heme A synthase (B9IW25; physiological direction left-to-right; by sequence model)
- Bacillus cereus (strain ZK / E33L): ctaA, Heme A synthase (Q635Y0; physiological direction left-to-right; by sequence model)
- Bacillus cytotoxicus (strain DSM 22905 / CIP 110041 / 391-98 / NVH 391-98): ctaA, Heme A synthase (A7GRX4; physiological direction left-to-right; by sequence model)
- Bacillus licheniformis (strain ATCC 14580 / DSM 13 / JCM 2505 / CCUG 7422 / NBRC 12200 / NCIMB 9375 / NCTC 10341 / NRRL NRS-1264 / Gibson 46): ctaA, Heme A synthase (Q65K14; physiological direction left-to-right; by sequence model)
- Bacillus mycoides (strain KBAB4) (Bacillus weihenstephanensis): ctaA, Heme A synthase (A9VUA7; physiological direction left-to-right; by sequence model)
- Bacillus pumilus (strain SAFR-032): ctaA, Heme A synthase (A8FCU5; physiological direction left-to-right; by sequence model)
- Bacillus thuringiensis (strain Al Hakam): ctaA, Heme A synthase (A0RHW4; physiological direction left-to-right; by sequence model)
- Bacillus thuringiensis subsp. konkukian (strain 97-27): ctaA, Heme A synthase (Q6HEL8; physiological direction left-to-right; by sequence model)
- Bacillus velezensis (strain DSM 23117 / BGSC 10A6 / LMG 26770 / FZB42) (Bacillus amyloliquefaciens subsp. plantarum): ctaA, Heme A synthase (A7Z4B0; physiological direction left-to-right; by sequence model)
- Bartonella bacilliformis (strain ATCC 35685 / KC583 / Herrer 020/F12,63): ctaA, Heme A synthase (A1USH8; physiological direction left-to-right; by sequence model)
- Bartonella henselae (strain ATCC 49882 / DSM 28221 / CCUG 30454 / Houston 1) (Rochalimaea henselae): ctaA, Heme A synthase (Q6G3L5; physiological direction left-to-right; by sequence model)
- Bartonella quintana (strain Toulouse) (Rochalimaea quintana): ctaA, Heme A synthase (Q6G011; physiological direction left-to-right; by sequence model)
- Bartonella tribocorum (strain DSM 28219 / CCUG 45778 / CIP 105476 / IBS 506): ctaA, Heme A synthase (A9IVC8; physiological direction left-to-right; by sequence model)
- Beijerinckia indica subsp. indica (strain ATCC 9039 / DSM 1715 / NCIMB 8712): ctaA, Heme A synthase (B2IH44; physiological direction left-to-right; by sequence model)
- Bos taurus (Bovine): COX15, Heme A synthase COX15 (Q08DG6; physiological direction left-to-right; by similarity)
- Bradyrhizobium diazoefficiens (strain JCM 10833 / BCRC 13528 / IAM 13628 / NBRC 14792 / USDA 110): ctaA, Heme A synthase (Q89KD9; physiological direction left-to-right; by sequence model)
- Bradyrhizobium sp. (strain BTAi1 / ATCC BAA-1182): ctaA, Heme A synthase (A5EKD5; physiological direction left-to-right; by sequence model)
- Bradyrhizobium sp. (strain ORS 278): ctaA, Heme A synthase (A4YVQ0; physiological direction left-to-right; by sequence model)
- Brucella abortus (strain 2308): ctaA, Heme A synthase (Q2YNB0; physiological direction left-to-right; by sequence model)
- Brucella abortus (strain S19): ctaA, Heme A synthase (B2S532; physiological direction left-to-right; by sequence model)
- Brucella abortus biovar 1 (strain 9-941): ctaA, Heme A synthase (Q57DW5; physiological direction left-to-right; by sequence model)
- Brucella anthropi (strain ATCC 49188 / DSM 6882 / CCUG 24695 / JCM 21032 / LMG 3331 / NBRC 15819 / NCTC 12168 / Alc 37) (Ochrobactrum anthropi): ctaA, Heme A synthase (A6X1W1; physiological direction left-to-right; by sequence model)
- Brucella canis (strain ATCC 23365 / NCTC 10854 / RM-666): ctaA, Heme A synthase (A9MAG4; physiological direction left-to-right; by sequence model)
- Brucella melitensis biotype 1 (strain ATCC 23456 / CCUG 17765 / NCTC 10094 / 16M): ctaA, Heme A synthase (Q8YGI7; physiological direction left-to-right; by sequence model)
- Brucella melitensis biotype 2 (strain ATCC 23457): ctaA, Heme A synthase (C0RIC2; physiological direction left-to-right; by sequence model)
- Brucella ovis (strain ATCC 25840 / 63/290 / NCTC 10512): ctaA, Heme A synthase (A5VPX0; physiological direction left-to-right; by sequence model)
- Brucella suis (strain ATCC 23445 / NCTC 10510): ctaA, Heme A synthase (B0CLB4; physiological direction left-to-right; by sequence model)
- Brucella suis biovar 1 (strain 1330): ctaA, Heme A synthase (Q8G1D1; physiological direction left-to-right; by sequence model)
- Caulobacter sp. (strain K31): ctaA, Heme A synthase (B0T0S6; physiological direction left-to-right; by sequence model)
- Caulobacter vibrioides (strain ATCC 19089 / CIP 103742 / CB 15) (Caulobacter crescentus): ctaA, Heme A synthase (Q9A8H9; physiological direction left-to-right; by sequence model)
- Caulobacter vibrioides (strain NA1000 / CB15N) (Caulobacter crescentus): ctaA, Heme A synthase (B8H551; physiological direction left-to-right; by sequence model)
- Cereibacter sphaeroides (strain ATCC 17023 / DSM 158 / JCM 6121 / CCUG 31486 / LMG 2827 / NBRC 12203 / NCIMB 8253 / ATH 2.4.1.) (Rhodobacter sphaeroides): ctaA, Heme A synthase (Q3IXW9; physiological direction left-to-right; by sequence model)
- Cereibacter sphaeroides (strain ATCC 17025 / ATH 2.4.3) (Rhodobacter sphaeroides): ctaA, Heme A synthase (A4WZ55; physiological direction left-to-right; by sequence model)
- Cereibacter sphaeroides (strain ATCC 17029 / ATH 2.4.9) (Rhodobacter sphaeroides): ctaA, Heme A synthase (A3PQK0; physiological direction left-to-right; by sequence model)
- Cereibacter sphaeroides (strain KD131 / KCTC 12085) (Rhodobacter sphaeroides): ctaA, Heme A synthase (B9KW13; physiological direction left-to-right; by sequence model)
- Chelativorans sp. (strain BNC1): ctaA, Heme A synthase (Q11J69; physiological direction left-to-right; by sequence model)
- Dinoroseobacter shibae (strain DSM 16493 / NCIMB 14021 / DFL 12): ctaA, Heme A synthase (A8LK55; physiological direction left-to-right; by sequence model)
- Ehrlichia canis (strain Jake): ctaA, Heme A synthase (Q3YRB4; physiological direction left-to-right; by sequence model)
- Ehrlichia chaffeensis (strain ATCC CRL-10679 / Arkansas): ctaA, Heme A synthase (Q2GHG8; physiological direction left-to-right; by sequence model)
- Ehrlichia ruminantium (strain Gardel): ctaA, Heme A synthase (Q5FG54; physiological direction left-to-right; by sequence model)
- Ehrlichia ruminantium (strain Welgevonden): ctaA, Heme A synthase (Q5HAH7; physiological direction left-to-right; by sequence model)
- Ehrlichia sennetsu (strain ATCC VR-367 / Miyayama) (Neorickettsia sennetsu): ctaA, Heme A synthase (Q2GCS4; physiological direction left-to-right; by sequence model)
- Erythrobacter litoralis (strain HTCC2594): ctaA, Heme A synthase (Q2N6M9; physiological direction left-to-right; by sequence model)
- Exiguobacterium artemiae (strain DSM 17290 / CCUG 55495 / CIP 109462 / JCM 13490 / 255-15) (Exiguobacterium sibiricum): ctaA, Heme A synthase (B1YIW6; physiological direction left-to-right; by sequence model)
- Exiguobacterium sp. (strain ATCC BAA-1283 / AT1b): ctaA, Heme A synthase (C4L5D6; physiological direction left-to-right; by sequence model)
- Flavobacterium johnsoniae (strain ATCC 17061 / DSM 2064 / JCM 8514 / BCRC 14874 / CCUG 350202 / NBRC 14942 / NCIMB 11054 / UW101) (Cytophaga johnsonae): ctaA, Heme A synthase (A5FA69; physiological direction left-to-right; by sequence model)
- Flavobacterium psychrophilum (strain ATCC 49511 / DSM 21280 / CIP 103535 / JIP02/86): ctaA, Heme A synthase (A6H039; physiological direction left-to-right; by sequence model)
- Geobacillus kaustophilus (strain HTA426): ctaA, Heme A synthase (Q5L115; physiological direction left-to-right; by sequence model)
- Geobacillus thermodenitrificans: ctaA, Heme A synthase (P94346; physiological direction left-to-right; by sequence model)
- Geobacillus thermodenitrificans (strain NG80-2): ctaA, Heme A synthase (A4ILW9; physiological direction left-to-right; by sequence model)
- Gillisella ampelina (strain ATCC BAA-846 / DSM 112012 / S4) (Agrobacterium vitis): ctaA, Heme A synthase (B9JVB6; physiological direction left-to-right; by sequence model)
- Gluconacetobacter diazotrophicus (strain ATCC 49037 / DSM 5601 / CCUG 37298 / CIP 103539 / LMG 7603 / PAl5): ctaA, Heme A synthase (A9HEV3; physiological direction left-to-right; by sequence model)
- Granulibacter bethesdensis (strain ATCC BAA-1260 / CGDNIH1): ctaA, Heme A synthase (Q0BQ20; physiological direction left-to-right; by sequence model)
- Halalkalibacterium halodurans (strain ATCC BAA-125 / DSM 18197 / FERM 7344 / JCM 9153 / C-125) (Bacillus halodurans): ctaA, Heme A synthase (Q9K9M8; physiological direction left-to-right; by sequence model)
- Homo sapiens (Human): COX15, Heme A synthase COX15 (Q7KZN9; physiological direction left-to-right; by similarity)
- Hyphomonas neptunium (strain ATCC 15444): ctaA, Heme A synthase (Q0BZT0; physiological direction left-to-right; by sequence model)
- Jannaschia sp. (strain CCS1): ctaA, Heme A synthase (Q28PL3; physiological direction left-to-right; by sequence model)
- Listeria innocua serovar 6a (strain ATCC BAA-680 / CLIP 11262): ctaA, Heme A synthase (Q929V9; physiological direction left-to-right; by sequence model)
- Listeria monocytogenes serotype 4a (strain HCC23): ctaA, Heme A synthase (B8DH71; physiological direction left-to-right; by sequence model)
- Listeria monocytogenes serotype 4b (strain CLIP80459): ctaA, Heme A synthase (C1KX11; physiological direction left-to-right; by sequence model)
- Listeria monocytogenes serotype 4b (strain F2365): ctaA, Heme A synthase (Q71XV6; physiological direction left-to-right; by sequence model)
- Listeria monocytogenes serovar 1/2a (strain ATCC BAA-679 / EGD-e): ctaA, Heme A synthase (Q8Y5K2; physiological direction left-to-right; by sequence model)
- Listeria welshimeri serovar 6b (strain ATCC 35897 / DSM 20650 / CCUG 15529 / CIP 8149 / NCTC 11857 / SLCC 5334 / V8): ctaA, Heme A synthase (A0AKG4; physiological direction left-to-right; by sequence model)
- Lysinibacillus sphaericus (strain C3-41): ctaA, Heme A synthase (B1HPV0; physiological direction left-to-right; by sequence model)
- Macrococcoides caseolyticum (strain JCSC5402) (Macrococcus caseolyticus): ctaA, Heme A synthase (B9EB26; physiological direction left-to-right; by sequence model)
- Maricaulis maris (strain MCS10) (Caulobacter maris): ctaA, Heme A synthase (Q0APH6; physiological direction left-to-right; by sequence model)
- Mesorhizobium japonicum (strain LMG 29417 / CECT 9101 / MAFF 303099) (Mesorhizobium loti (strain MAFF 303099)): ctaA, Heme A synthase (Q982X5; physiological direction left-to-right; by sequence model)
- Methylobacterium nodulans (strain LMG 21967 / CNCM I-2342 / ORS 2060): ctaA, Heme A synthase (B8ISP2; physiological direction left-to-right; by sequence model)
- Methylobacterium radiotolerans (strain ATCC 27329 / DSM 1819 / JCM 2831 / NBRC 15690 / NCIMB 10815 / 0-1): ctaA, Heme A synthase (B1M282; physiological direction left-to-right; by sequence model)
- Methylobacterium sp. (strain 4-46): ctaA, Heme A synthase (B0UR12; physiological direction left-to-right; by sequence model)
- Methylorubrum extorquens (strain CM4 / NCIMB 13688) (Methylobacterium extorquens): ctaA, Heme A synthase (B7KV80; physiological direction left-to-right; by sequence model)
- Methylorubrum extorquens (strain PA1) (Methylobacterium extorquens): ctaA, Heme A synthase (A9W350; physiological direction left-to-right; by sequence model)
- Methylorubrum populi (strain ATCC BAA-705 / NCIMB 13946 / BJ001) (Methylobacterium populi): ctaA, Heme A synthase (B1ZGD8; physiological direction left-to-right; by sequence model)
- Mus musculus (Mouse): Cox15, Heme A synthase COX15 (Q8BJ03; physiological direction left-to-right; by similarity)
- Nitrobacter hamburgensis (strain DSM 10229 / NCIMB 13809 / X14): ctaA, Heme A synthase (Q1QKJ7; physiological direction left-to-right; by sequence model)
- Nitrobacter winogradskyi (strain ATCC 25391 / DSM 10237 / CIP 104748 / NCIMB 11846 / Nb-255): ctaA, Heme A synthase (Q3SSR2; physiological direction left-to-right; by sequence model)
- Nitrosomonas europaea (strain ATCC 19718 / CIP 103999 / KCTC 2705 / NBRC 14298): ctaA, Heme A synthase (Q82X64; physiological direction left-to-right; by sequence model)
- Nitrosomonas eutropha (strain DSM 101675 / C91 / Nm57): ctaA, Heme A synthase (Q0AIG6; physiological direction left-to-right; by sequence model)
- Nitrosospira multiformis (strain ATCC 25196 / NCIMB 11849 / C 71): ctaA, Heme A synthase (Q2Y9R4; physiological direction left-to-right; by sequence model)
- Novosphingobium aromaticivorans (strain ATCC 700278 / DSM 12444 / CCUG 56034 / CIP 105152 / NBRC 16084 / F199): ctaA, Heme A synthase (Q2G350; physiological direction left-to-right; by sequence model)
- Oceanobacillus iheyensis (strain DSM 14371 / CIP 107618 / JCM 11309 / KCTC 3954 / HTE831): ctaA, Heme A synthase (Q8ER78; physiological direction left-to-right; by sequence model)
- Orientia tsutsugamushi (strain Boryong) (Rickettsia tsutsugamushi): ctaA, Heme A synthase (A5CF77; physiological direction left-to-right; by sequence model)
- Orientia tsutsugamushi (strain Ikeda) (Rickettsia tsutsugamushi): ctaA, Heme A synthase (B3CRU7; physiological direction left-to-right; by sequence model)
- Paracoccus denitrificans (strain Pd 1222): ctaA, Heme A synthase (A1B8C2; physiological direction left-to-right; by sequence model)
- Paramagnetospirillum magneticum (strain ATCC 700264 / AMB-1) (Magnetospirillum magneticum): ctaA, Heme A synthase (Q2W552; physiological direction left-to-right; by sequence model)
- Parvibaculum lavamentivorans (strain DS-1 / DSM 13023 / NCIMB 13966): ctaA, Heme A synthase (A7HXA1; physiological direction left-to-right; by sequence model)
- Pelagibacter ubique (strain HTCC1062): ctaA, Heme A synthase (Q4FLV1; physiological direction left-to-right; by sequence model)
- Rhizobium etli (strain ATCC 51251 / DSM 11541 / JCM 21823 / NBRC 15573 / CFN 42): ctaA, Heme A synthase (Q2K9W9; physiological direction left-to-right; by sequence model)
- Rhizobium etli (strain CIAT 652): ctaA, Heme A synthase (B3PVH0; physiological direction left-to-right; by sequence model)
- Rhizobium johnstonii (strain DSM 114642 / LMG 32736 / 3841) (Rhizobium leguminosarum bv. viciae): ctaA, Heme A synthase (Q1MIP9; physiological direction left-to-right; by sequence model)
- Rhizobium leguminosarum bv. trifolii (strain WSM2304): ctaA, Heme A synthase (B5ZXY9; physiological direction left-to-right; by sequence model)
- Rhizobium meliloti (strain 1021) (Ensifer meliloti) (Sinorhizobium meliloti): ctaA, Heme A synthase (Q92QR8; physiological direction left-to-right; by sequence model)
- Rhizobium rhizogenes (strain K84 / ATCC BAA-868) (Agrobacterium radiobacter): ctaA, Heme A synthase (B9JD11; physiological direction left-to-right; by sequence model)
- Rhizorhabdus wittichii (strain DSM 6014 / CCUG 31198 / JCM 15750 / NBRC 105917 / EY 4224 / RW1) (Sphingomonas wittichii): ctaA, Heme A synthase (A5VF68; physiological direction left-to-right; by sequence model)
- Rhodopseudomonas palustris (strain ATCC BAA-98 / CGA009): ctaA, Heme A synthase (Q6N660; physiological direction left-to-right; by sequence model)
- Rhodopseudomonas palustris (strain BisA53): ctaA, Heme A synthase (Q07MP8; physiological direction left-to-right; by sequence model)
- Rhodopseudomonas palustris (strain BisB18): ctaA, Heme A synthase (Q214F0; physiological direction left-to-right; by sequence model)
- Rhodopseudomonas palustris (strain BisB5): ctaA, Heme A synthase (Q136Q9; physiological direction left-to-right; by sequence model)
- Rhodopseudomonas palustris (strain HaA2): ctaA, Heme A synthase (Q2IWP3; physiological direction left-to-right; by sequence model)
- Rhodopseudomonas palustris (strain TIE-1): ctaA, Heme A synthase (B3QKF4; physiological direction left-to-right; by sequence model)
- Rhodospirillum centenum (strain ATCC 51521 / SW): ctaA, Heme A synthase (B6IUZ7; physiological direction left-to-right; by sequence model)
- Rickettsia africae (strain ESF-5): ctaA, Heme A synthase (C3PMV5; physiological direction left-to-right; by sequence model)
- Rickettsia akari (strain Hartford): ctaA, Heme A synthase (A8GMQ9; physiological direction left-to-right; by sequence model)
- Rickettsia bellii (strain OSU 85-389): ctaA, Heme A synthase (A8GXM1; physiological direction left-to-right; by sequence model)
- Rickettsia bellii (strain RML369-C): ctaA, Heme A synthase (Q1RJX8; physiological direction left-to-right; by sequence model)
- Rickettsia canadensis (strain McKiel): ctaA, Heme A synthase (A8EY08; physiological direction left-to-right; by sequence model)
- Rickettsia conorii (strain ATCC VR-613 / Malish 7): ctaA, Heme A synthase (Q92IS7; physiological direction left-to-right; by sequence model)
- Rickettsia felis (strain ATCC VR-1525 / URRWXCal2) (Rickettsia azadi): ctaA, Heme A synthase (Q4UKQ2; physiological direction left-to-right; by sequence model)
- Rickettsia massiliae (strain Mtu5): ctaA, Heme A synthase (A8F119; physiological direction left-to-right; by sequence model)
- Rickettsia prowazekii (strain Madrid E): ctaA, Heme A synthase (Q9ZDR8; physiological direction left-to-right; by sequence model)
- Rickettsia rickettsii (strain Iowa): ctaA, Heme A synthase (B0BWT1; physiological direction left-to-right; by sequence model)
- Rickettsia rickettsii (strain Sheila Smith): ctaA, Heme A synthase (A8GRD0; physiological direction left-to-right; by sequence model)
- Roseobacter denitrificans (strain ATCC 33942 / OCh 114) (Erythrobacter sp. (strain OCh 114)) (Roseobacter denitrificans): ctaA, Heme A synthase (Q165T0; physiological direction left-to-right; by sequence model)
- Ruegeria pomeroyi (strain ATCC 700808 / DSM 15171 / DSS-3) (Silicibacter pomeroyi): ctaA, Heme A synthase (Q5LRS1; physiological direction left-to-right; by sequence model)
- Ruegeria sp. (strain TM1040) (Silicibacter sp.): ctaA, Heme A synthase (Q1GGZ8; physiological direction left-to-right; by sequence model)
- Saccharomyces cerevisiae (strain ATCC 204508 / S288c) (Baker's yeast): COX15, Heme A synthase COX15 (P40086; physiological direction left-to-right; curator inference; PMID:37348627)
- Schizosaccharomyces pombe (strain 972 / ATCC 24843) (Fission yeast): etp1, Heme A synthase-mitochondrial ferredoxin fusion protein (Q10361; physiological direction left-to-right; by similarity)
- Shewanella oneidensis (strain ATCC 700550 / JCM 31522 / CIP 106686 / LMG 19005 / NCIMB 14063 / MR-1): ctaA, Heme A synthase (Q8E8P8; physiological direction left-to-right; curator inference; PMID:37348627)
- Shouchella clausii (strain KSM-K16) (Alkalihalobacillus clausii): ctaA, Heme A synthase (Q5WFD1; physiological direction left-to-right; by sequence model)
- Sinorhizobium fredii (strain NBRC 101917 / NGR234): ctaA, Heme A synthase (C3MA28; physiological direction left-to-right; by sequence model)
- Sinorhizobium medicae (strain WSM419) (Ensifer medicae): ctaA, Heme A synthase (A6U7T3; physiological direction left-to-right; by sequence model)
- Sphingopyxis alaskensis (strain DSM 13593 / LMG 18877 / RB2256) (Sphingomonas alaskensis): ctaA, Heme A synthase (Q1GWK6; physiological direction left-to-right; by sequence model)
- Staphylococcus aureus (strain COL): ctaA, Heme A synthase (Q5HGW9; physiological direction left-to-right; by sequence model)
- Staphylococcus aureus (strain JH1): ctaA, Heme A synthase (A6U0T3; physiological direction left-to-right; by sequence model)
- Staphylococcus aureus (strain JH9): ctaA, Heme A synthase (A5IS02; physiological direction left-to-right; by sequence model)
- Staphylococcus aureus (strain MRSA252): ctaA, Heme A synthase (Q6GHX0; physiological direction left-to-right; by sequence model)
- Staphylococcus aureus (strain MSSA476): ctaA, Heme A synthase (Q6GA99; physiological direction left-to-right; by sequence model)
- Staphylococcus aureus (strain MW2): ctaA, Heme A synthase (Q7A160; physiological direction left-to-right; by sequence model)
- Staphylococcus aureus (strain Mu3 / ATCC 700698): ctaA, Heme A synthase (A7X127; physiological direction left-to-right; by sequence model)
- Staphylococcus aureus (strain Mu50 / ATCC 700699): ctaA, Heme A synthase (Q7A2S8; physiological direction left-to-right; by sequence model)
- Staphylococcus aureus (strain N315): ctaA, Heme A synthase (Q7A665; physiological direction left-to-right; by sequence model)
- Staphylococcus aureus (strain NCTC 8325 / PS 47): ctaA, Heme A synthase (Q2G2C0; physiological direction left-to-right; by sequence model)
- Staphylococcus aureus (strain Newman): ctaA, Heme A synthase (A6QFX0; physiological direction left-to-right; by sequence model)
- Staphylococcus aureus (strain USA300 / TCH1516): ctaA, Heme A synthase (A8Z1Q0; physiological direction left-to-right; by sequence model)
- Staphylococcus aureus (strain USA300): ctaA, Heme A synthase (Q2FHW5; physiological direction left-to-right; by sequence model)
- Staphylococcus aureus (strain bovine RF122 / ET3-1): ctaA, Heme A synthase (Q2YX60; physiological direction left-to-right; by sequence model)
- Staphylococcus carnosus (strain TM300): ctaA, Heme A synthase (B9DPV8; physiological direction left-to-right; by sequence model)
- Staphylococcus epidermidis (strain ATCC 12228 / FDA PCI 1200): ctaA, Heme A synthase (Q8CPM2; physiological direction left-to-right; by sequence model)
- Staphylococcus epidermidis (strain ATCC 35984 / DSM 28319 / BCRC 17069 / CCUG 31568 / BM 3577 / RP62A): ctaA, Heme A synthase (Q5HQ52; physiological direction left-to-right; by sequence model)
- Staphylococcus haemolyticus (strain JCSC1435): ctaA, Heme A synthase (Q4L5C9; physiological direction left-to-right; by sequence model)
- Staphylococcus saprophyticus subsp. saprophyticus (strain ATCC 15305 / DSM 20229 / NCIMB 8711 / NCTC 7292 / S-41): ctaA, Heme A synthase (Q49WP0; physiological direction left-to-right; by sequence model)
- Symbiobacterium thermophilum (strain DSM 24528 / JCM 14929 / IAM 14863 / T): ctaA, Heme A synthase (Q67L43; physiological direction left-to-right; by sequence model)
- Wolbachia pipientis subsp. Culex pipiens (strain wPip): ctaA, Heme A synthase (B3CLF8; physiological direction left-to-right; by sequence model)
- Wolbachia pipientis wMel: ctaA, Heme A synthase (Q73HV8; physiological direction left-to-right; by sequence model)
- Wolbachia sp. subsp. Brugia malayi (strain TRS): ctaA, Heme A synthase (Q5GSI0; physiological direction left-to-right; by sequence model)
- Wolbachia sp. subsp. Drosophila simulans (strain wRi): ctaA, Heme A synthase (C0R5T8; physiological direction left-to-right; by sequence model)
- Xanthobacter versatilis: ctaA, Heme A synthase (A7ING5; physiological direction left-to-right; by sequence model)

Literature: PMID:16321940, PMID:30397130, PMID:12206660, PMID:15236569, PMID:11248251
